# Astacins
Organism: Homo sapiens
Source: HGNC, mainclass

Members (6):
ASTL, BMP1, MEP1A, MEP1B, TLL1, TLL2